MNXR181223: alcohol dehydrogenase [NAD(P)+]

Reaction: NADH (MNXM10) + H(+) (MNXM1) + Phellandral (MNXM74856) = (S)-alpha-terpineol (MNXM734480) + NAD(+) (MNXM8)
Mass and charge balanced.
Compounds:
- NADH (MNXM10; chebi:57945), C21H27N7O14P2, charge -2, SMILES NC(=O)C1=CN([C@@H]2O[C@H](COP(=O)([O-])OP(=O)([O-])OC[C@H]3O[C@@H](N4C=NC5=C4N=CN=C5N)[C@H](O)[C@@H]3O)[C@@H](O)[C@H]2O)C=CC1
- H(+) (MNXM1; mnx:PROTON), H, charge 1, SMILES [H+]
- Phellandral (MNXM74856; chebi:167401), C10H16O, charge 0, SMILES CC(C)C1CC=C(C=O)CC1
- (S)-alpha-terpineol (MNXM734480; chebi:128), C10H18O, charge 0, SMILES CC1=CC[C@@H](C(C)(C)O)CC1
- NAD(+) (MNXM8; chebi:57540), C21H26N7O14P2, charge -1, SMILES NC(=O)C1=CC=C[N+]([C@@H]2O[C@H](COP(=O)([O-])OP(=O)([O-])OC[C@H]3O[C@@H](N4C=NC5=C4N=CN=C5N)[C@H](O)[C@@H]3O)[C@@H](O)[C@H]2O)=C1
EC numbers: 1.1.1.71 (alcohol dehydrogenase [NAD(P)(+)])

The same reaction in each source database:
- ModelSEED rxn35887 (alcohol dehydrogenase [NAD(P)+]; ALCOHOL-DEHYDROGENASE-NADP+-RXN.c.metaexp.CPD-12467_CPD-4887_NAD_NADH; alcohol dehydrogenase [NAD(P)]; alcohol:NAD(P)+ oxidoreductase; aldehyde reductase (NADPH/NADH); retinal reductase): NAD + (L)-alpha-Terpineol = NADH + H+ + 4-isopropylcyclohexenecarbaldehyde
